Pathway figure: Skp2/Cks1 is induced by the TNFA/NFKB signaling pathway in nephropathy
Paper: Roles of the Skp2/p27 axis in the progression of chronic nephropathy. Sayuri Suzuki, et al. Cell Mol Life Sci. 2013;70(18):3277-3287. PMC3753466, F3
Automatic matches of the figure's words to Homo sapiens gene names (unchecked): TRAF2, TRADD, RELB, SKP2

Caption: Skp2/Cks1 is induced by the TNF-α/NF-κB signaling pathway in nephropathy. In normal kidneys, tubular epithelial cells highly express p27 in the quiescent phase of the cell cycle. Following renal damage, TNF-α activates RelB/p52, known as NF-κB, via TNFR1. The activated RelB/p52 complex induces the expression of both Skp2 and Cks1 in the nucleus. The induced Skp2/Cks1 degrades p27 in tubular epithelial cells in UUO kidneys, allowing tubular epithelial cell proliferation to increase []. Tubular dilation occurs as a result of the increase in the tubular epithelial cell number and ultimately leads to progressive nephropathy []
